RHEA:45672: 1,2-di-(9Z,12Z-octadecadienoyl)-sn-glycero-3-phosphate + CTP + H(+) = 1,2-di-(9Z,12Z-octadecadienoyl)-sn-glycero-3-cytidine-5'-diphosphate + diphosphate

Left side:
- 1,2-di-(9Z,12Z-octadecadienoyl)-sn-glycero-3-phosphate [1,2-dilinoleoyl-sn-glycero-3-phosphate(2−)]: CHEBI:77128; formula C39H67O8P, charge -2; SMILES CCCCC/C=C\C/C=C\CCCCCCCC(=O)OC[C@H](COP(=O)([O-])[O-])OC(=O)CCCCCCC/C=C\C/C=C\CCCCC
- CTP [CTP(4−)]: CHEBI:37563; formula C9H12N3O14P3, charge -4; SMILES Nc1ccn([C@@H]2O[C@H](COP(=O)([O-])OP(=O)([O-])OP(=O)([O-])[O-])[C@@H](O)[C@H]2O)c(=O)n1
- H(+) [hydron]: CHEBI:15378; formula H, charge 1; SMILES [H+]
Right side:
- 1,2-di-(9Z,12Z-octadecadienoyl)-sn-glycero-3-cytidine-5'-diphosphate [CDP-1,2-dilinoleoyl-sn-glycerol(2−)]: CHEBI:85355; formula C48H79N3O15P2, charge -2; SMILES CCCCC/C=C\C/C=C\CCCCCCCC(=O)OC[C@H](COP(=O)([O-])OP(=O)([O-])OC[C@H]1O[C@@H](n2ccc(N)nc2=O)[C@H](O)[C@@H]1O)OC(=O)CCCCCCC/C=C\C/C=C\CCCCC
- diphosphate [diphosphate(3−)]: CHEBI:33019; formula HO7P2, charge -3; SMILES O=P([O-])([O-])OP(=O)([O-])O
Reaction SMILES (left to right): CCCCC/C=C\C/C=C\CCCCCCCC(=O)OC[C@H](COP(=O)([O-])[O-])OC(=O)CCCCCCC/C=C\C/C=C\CCCCC.NC1=NC(=O)N([C@@H]2O[C@H](COP(=O)([O-])OP(=O)([O-])OP(=O)([O-])[O-])[C@@H](O)[C@H]2O)C=C1.[H+]>>CCCCC/C=C\C/C=C\CCCCCCCC(=O)OC[C@H](COP(=O)([O-])OP(=O)([O-])OC[C@H]1O[C@@H](N2C=CC(N)=NC2=O)[C@H](O)[C@@H]1O)OC(=O)CCCCCCC/C=C\C/C=C\CCCCC.O=P([O-])([O-])OP(=O)([O-])O
Status: approved, chemically balanced.

Enzymes curated in Swiss-Prot (7 proteins, 4 organisms):
- Homo sapiens (Human): CDS2, Phosphatidate cytidylyltransferase 2 (O95674; physiological direction left-to-right; experimental; PMID:25375833); CDS1, Phosphatidate cytidylyltransferase 1 (Q92903; physiological direction left-to-right; experimental; PMID:25375833)
- Bos taurus (Bovine): CDS2, Phosphatidate cytidylyltransferase 2 (A0JNC1; physiological direction left-to-right; by similarity)
- Mus musculus (Mouse): Cds1, Phosphatidate cytidylyltransferase 1 (P98191; physiological direction left-to-right; by similarity); Cds2, Phosphatidate cytidylyltransferase 2 (Q99L43; physiological direction left-to-right; by similarity)
- Rattus norvegicus (Rat): Cds1, Phosphatidate cytidylyltransferase 1 (O35052; physiological direction left-to-right; by similarity); Cds2, Phosphatidate cytidylyltransferase 2 (Q91XU8; physiological direction left-to-right; by similarity)

Literature: PMID:25375833
